MNXR163761: reaction in the MetaNetX namespace

Reaction: UDP (MNXM1102130) + G13096 (MNXM521713) = UDP-D-glucuronate (MNXM1104892) + G13095 (MNXM521712)
Not balanced or not checked.
Compounds:
- UDP (MNXM1102130; keggG:G10619)
- G13096 (MNXM521713; keggG:G13096)
- UDP-D-glucuronate (MNXM1104892; keggG:G10612)
- G13095 (MNXM521712; keggG:G13095)
EC numbers: 2.4.1.-

The same reaction in each source database:
- KEGG R12296: G13095 + UDP-D-glucuronate <=> G13096 + UDP
